EC 1.4.4.2: glycine dehydrogenase (aminomethyl-transferring)

Reaction catalysed:
- N(6)-[(R)-lipoyl]-L-lysyl-[glycine-cleavage complex H protein] + glycine + H(+) = N(6)-[(R)-S(8)-aminomethyldihydrolipoyl]-L-lysyl-[glycine-cleavage complex H protein] + CO2
Other names: glycine-cleavage complex P-protein; glycine cleavage system P-protein; glycine decarboxylase; glycine dehydrogenase (decarboxylating)
Comments:
- A component of the glycine cleavage system, which is composed of four components that only loosely associate: the P protein (EC 1.4.4.2), the T protein (EC 2.1.2.10), the L protein (EC 1.8.1.4) and the lipoyl-bearing H protein.
- Previously known as glycine synthase.
Class: Oxidoreductases (EC 1.-.-.-) > Acting on the CH-NH2 group of donors (EC 1.4.-.-) > With a disulfide as acceptor (EC 1.4.4.-)
Rhea reactions: N(6)-[(R)-lipoyl]-L-lysyl-[glycine-cleavage complex H protein] + glycine + H(+) = N(6)-[(R)-S(8)-aminomethyldihydrolipoyl]-L-lysyl-[glycine-cleavage complex H protein] + CO2 (RHEA:24304)
Cofactors recorded on its proteins: pyridoxal 5'-phosphate (369)

Swiss-Prot proteins (537 in 429 organisms):
- Acidobacterium capsulatum (strain ATCC 51196 / DSM 11244 / BCRC 80197 / JCM 7670 / NBRC 15755 / NCIMB 13165 / 161): gcvPA (C1F935)
- Aeropyrum pernix (strain ATCC 700893 / DSM 11879 / JCM 9820 / NBRC 100138 / K1): gcvPA (Q9YA15), gcvPB (Q9YA18)
- Agrobacterium fabrum (strain C58 / ATCC 33970) (Agrobacterium tumefaciens (strain C58)): gcvP (Q8UFD6)
- Akkermansia muciniphila (strain ATCC BAA-835 / DSM 22959 / JCM 33894 / BCRC 81048 / CCUG 64013 / CIP 107961 / Muc): gcvP (B2UNH4)
- Alcanivorax borkumensis (strain ATCC 700651 / DSM 11573 / NCIMB 13689 / SK2): gcvPA (Q0VLA8)
- Aliivibrio fischeri (strain ATCC 700601 / ES114) (Vibrio fischeri): gcvP (Q5DZM3)
- Aliivibrio fischeri (strain MJ11) (Vibrio fischeri): gcvP (B5EUH1)
- Aliivibrio salmonicida (strain LFI1238) (Vibrio salmonicida (strain LFI1238)): gcvP (B6ES35)
- Alkaliphilus oremlandii (strain OhILAs) (Clostridium oremlandii (strain OhILAs)): gcvPB (A8MEG7)
- Anaeromyxobacter dehalogenans (strain 2CP-C): gcvPA (Q2IQD6)
- Anaeromyxobacter dehalogenans (strain ATCC BAA-258 / DSM 21875 / 2CP-1): gcvPA (B8JDY8)
- Anaeromyxobacter sp. (strain Fw109-5): gcvPA (A7HDC9)
- Anaeromyxobacter sp. (strain K): gcvPA (B4UGZ3)
- Anoxybacillus flavithermus (strain DSM 21510 / WK1): gcvPA (B7GHD3)
- Aquifex aeolicus (strain VF5): gcvPA (O67193), gcvPB (O67740)
- Arabidopsis thaliana (Mouse-ear cress): GLDP1 (Q94B78), GLDP2 (O80988)
- Aromatoleum aromaticum (strain DSM 19018 / LMG 30748 / EbN1) (Azoarcus sp. (strain EbN1)): gcvP (Q5NZ93)
- Azorhizobium caulinodans (strain ATCC 43989 / DSM 5975 / JCM 20966 / LMG 6465 / NBRC 14845 / NCIMB 13405 / ORS 571): gcvPA (A8HT29)
- Bacillus anthracis: gcvPA (Q81M07), gcvPB (Q81M08)
- Bacillus anthracis (strain A0248): gcvPA (C3P8D4), gcvPB (C3P8D3)
- Bacillus anthracis (strain CDC 684 / NRRL 3495): gcvPA (C3LKQ3), gcvPB (C3LKQ2)
- Bacillus cereus (strain 03BB102): gcvPA (C1ERU9), gcvPB (C1ERU8)
- Bacillus cereus (strain AH187): gcvPA (B7HNZ0), gcvPB (B7HNY9)
- Bacillus cereus (strain AH820): gcvPA (B7JMV0), gcvPB (B7JMU9)
- Bacillus cereus (strain ATCC 10987 / NRS 248): gcvPA (Q730W2), gcvPB (P62029)
- Bacillus cereus (strain ATCC 14579 / DSM 31 / CCUG 7414 / JCM 2152 / NBRC 15305 / NCIMB 9373 / NCTC 2599 / NRRL B-3711): gcvPA (Q818M4), gcvPB (Q818M5)
- Bacillus cereus (strain B4264): gcvPA (B7HB99), gcvPB (B7HB98)
- Bacillus cereus (strain G9842): gcvPA (B7IXL3), gcvPB (B7IXL2)
- Bacillus cereus (strain Q1): gcvPA (B9IXL8), gcvPB (B9IXL7)
- Bacillus cereus (strain ZK / E33L): gcvPA (Q634V7), gcvPB (Q634V8)
- Bacillus cytotoxicus (strain DSM 22905 / CIP 110041 / 391-98 / NVH 391-98): gcvPA (A7GSN7), gcvPB (A7GSN6)
- Bacillus licheniformis (strain ATCC 14580 / DSM 13 / JCM 2505 / CCUG 7422 / NBRC 12200 / NCIMB 9375 / NCTC 10341 / NRRL NRS-1264 / Gibson 46): gcvPA (Q65HG0), gcvPB (Q65HG1)
- Bacillus mycoides (strain KBAB4) (Bacillus weihenstephanensis): gcvPA (A9VH11), gcvPB (A9VH10)
- Bacillus pumilus (strain SAFR-032): gcvPA (A8FF40)
- Bacillus subtilis (strain 168): gcvPA (P54376), gcvPB (P54377)
- Bacillus thuringiensis (strain Al Hakam): gcvPA (A0RIL0), gcvPB (A0RIK9)
- Bacillus thuringiensis subsp. konkukian (strain 97-27): gcvPA (Q6HDT7), gcvPB (Q6HDT8)
- Bacillus velezensis (strain DSM 23117 / BGSC 10A6 / LMG 26770 / FZB42) (Bacillus amyloliquefaciens subsp. plantarum): gcvPA (A7Z6M3), gcvPB (A7Z6M2)
- Bacteroides fragilis (strain ATCC 25285 / DSM 2151 / CCUG 4856 / JCM 11019 / LMG 10263 / NCTC 9343 / Onslow / VPI 2553 / EN-2): gcvP (Q5LDN2)
- Bacteroides fragilis (strain YCH46): gcvP (Q64UQ7)
- Bacteroides thetaiotaomicron (strain ATCC 29148 / DSM 2079 / JCM 5827 / CCUG 10774 / NCTC 10582 / VPI-5482 / E50): gcvP (Q8A8M0)
- Bartonella henselae (strain ATCC 49882 / DSM 28221 / CCUG 30454 / Houston 1) (Rochalimaea henselae): gcvP (Q6G2F1)
- Bartonella quintana (strain Toulouse) (Rochalimaea quintana): gcvP (Q6FYZ7)
- Bdellovibrio bacteriovorus (strain ATCC 15356 / DSM 50701 / NCIMB 9529 / HD100): gcvP (Q6MPZ6)
- Beijerinckia indica subsp. indica (strain ATCC 9039 / DSM 1715 / NCIMB 8712): gcvPA (B2IGK3)
- Bordetella avium (strain 197N): gcvP (Q2KYL7)
- Bordetella bronchiseptica (strain ATCC BAA-588 / NCTC 13252 / RB50) (Alcaligenes bronchisepticus): gcvP (Q7WP29)
- Bordetella parapertussis (strain 12822 / ATCC BAA-587 / NCTC 13253): gcvP (Q7W1C4)
- Bordetella pertussis (strain Tohama I / ATCC BAA-589 / NCTC 13251): gcvP (Q7W0E3)
- Bordetella petrii (strain ATCC BAA-461 / DSM 12804 / CCUG 43448 / CIP 107267 / Se-1111R): gcvP (A9I7K9)
- Bradyrhizobium diazoefficiens (strain JCM 10833 / BCRC 13528 / IAM 13628 / NBRC 14792 / USDA 110): gcvP (Q89I86)
- Bradyrhizobium sp. (strain BTAi1 / ATCC BAA-1182): gcvP (A5EMM2)
- Bradyrhizobium sp. (strain ORS 278): gcvP (A4YXQ9)
- Brevibacillus brevis (strain 47 / JCM 6285 / NBRC 100599): gcvPA (C0ZBW6), gcvPB (C0ZBW7)
- Brucella abortus (strain 2308): gcvP (Q2YKX9)
- Brucella abortus (strain S19): gcvP (B2SAU5)
- Brucella abortus biovar 1 (strain 9-941): gcvP (P62920)
- Brucella canis (strain ATCC 23365 / NCTC 10854 / RM-666): gcvP (A9MC11)
- Brucella melitensis biotype 1 (strain ATCC 23456 / CCUG 17765 / NCTC 10094 / 16M): gcvP (P62921)
- Brucella melitensis biotype 2 (strain ATCC 23457): gcvP (C0RLN1)
- Brucella ovis (strain ATCC 25840 / 63/290 / NCTC 10512): gcvP (A5VV25)
- Brucella suis (strain ATCC 23445 / NCTC 10510): gcvP (A9WZ23)
- Brucella suis biovar 1 (strain 1330): gcvP (Q8FVU9)
- Burkholderia ambifaria (strain ATCC BAA-244 / DSM 16087 / CCUG 44356 / LMG 19182 / AMMD) (Burkholderia cepacia (strain AMMD)): gcvP (Q0BJI1)
- Burkholderia ambifaria (strain MC40-6): gcvP (B1YQQ1)
- Burkholderia cenocepacia (strain ATCC BAA-245 / DSM 16553 / LMG 16656 / NCTC 13227 / J2315 / CF5610) (Burkholderia cepacia (strain J2315)): gcvP (B4EF26)
- Burkholderia cenocepacia (strain HI2424): gcvP (A0K321)
- Burkholderia lata (strain ATCC 17760 / DSM 23089 / LMG 22485 / NCIMB 9086 / R18194 / 383): gcvP (Q39KU1)
- Burkholderia mallei (strain ATCC 23344): gcvP (Q62FN1)
- Burkholderia mallei (strain NCTC 10229): gcvP (A2S6F6)
- Burkholderia mallei (strain NCTC 10247): gcvP (A3MQP3)
- Burkholderia mallei (strain SAVP1): gcvP (A1V8N7)
- Burkholderia multivorans (strain ATCC 17616 / 249): gcvP (A9ACU3)
- Burkholderia orbicola (strain AU 1054): gcvP (Q1BRE8)
- Burkholderia orbicola (strain MC0-3): gcvP (B1JSZ2)
- Burkholderia pseudomallei (strain 1106a): gcvP (A3P0U7)
- Burkholderia pseudomallei (strain 1710b): gcvP (Q3JY08)
- Burkholderia pseudomallei (strain 668): gcvP (A3NF00)
- Burkholderia pseudomallei (strain K96243): gcvP (Q63PL2)
- Burkholderia thailandensis (strain ATCC 700388 / DSM 13276 / CCUG 48851 / CIP 106301 / E264): gcvP (Q2STK2)
- Burkholderia vietnamiensis (strain G4 / LMG 22486) (Burkholderia cepacia (strain R1808)): gcvP (A4JA69)
- Caldanaerobacter subterraneus subsp. tengcongensis (strain DSM 15242 / JCM 11007 / NBRC 100824 / MB4) (Thermoanaerobacter tengcongensis): gcvPA (Q8RCW1), gcvPB (Q8RCW2)
- Carboxydothermus hydrogenoformans (strain ATCC BAA-161 / DSM 6008 / Z-2901): gcvPA (Q3AET5)
- Caulobacter sp. (strain K31): gcvPA (B0T014)
- Caulobacter vibrioides (strain ATCC 19089 / CIP 103742 / CB 15) (Caulobacter crescentus): gcvPA (Q9A353), gcvPB (Q9A354)
- Caulobacter vibrioides (strain NA1000 / CB15N) (Caulobacter crescentus): gcvPA (B8H4V4)
- Cereibacter sphaeroides (strain ATCC 17023 / DSM 158 / JCM 6121 / CCUG 31486 / LMG 2827 / NBRC 12203 / NCIMB 8253 / ATH 2.4.1.) (Rhodobacter sphaeroides): gcvP (Q3J4D4)
- Cereibacter sphaeroides (strain ATCC 17025 / ATH 2.4.3) (Rhodobacter sphaeroides): gcvP (A4WUX2)
- Cereibacter sphaeroides (strain ATCC 17029 / ATH 2.4.9) (Rhodobacter sphaeroides): gcvP (A3PI15)
- Cereibacter sphaeroides (strain KD131 / KCTC 12085) (Rhodobacter sphaeroides): gcvP (B9KNU3)
- Chlorobaculum parvum (strain DSM 263 / NCIMB 8327) (Chlorobium vibrioforme subsp. thiosulfatophilum): gcvPA (B3QM32)
- Chlorobaculum tepidum (strain ATCC 49652 / DSM 12025 / NBRC 103806 / TLS) (Chlorobium tepidum): gcvPA (Q8KC05), gcvPB (Q8KAN3)
- Chlorobium chlorochromatii (strain CaD3): gcvPA (Q3APU1), gcvPB (Q3AQ15)
- Chlorobium limicola (strain DSM 245 / NBRC 103803 / 6330): gcvPA (B3EH28), gcvPB (B3EEC8)
- Chlorobium luteolum (strain DSM 273 / BCRC 81028 / 2530) (Pelodictyon luteolum): gcvPA (Q3B2G3)
- Chlorobium phaeobacteroides (strain DSM 266 / SMG 266 / 2430): gcvPA (A1BE03), gcvPB (A1BJA7)
- Chlorobium phaeovibrioides (strain DSM 265 / 1930) (Prosthecochloris vibrioformis (strain DSM 265)): gcvPA (A4SG06), gcvPB (A4SCK8)
- Chloroherpeton thalassium (strain ATCC 35110 / GB-78): gcvPA (B3QUT6), gcvPB (B3QS77)
- Christiangramia forsetii (strain DSM 17595 / CGMCC 1.15422 / KT0803) (Gramella forsetii): gcvP (A0M5D4)
- Chromobacterium violaceum (strain ATCC 12472 / DSM 30191 / JCM 1249 / CCUG 213 / NBRC 12614 / NCIMB 9131 / NCTC 9757 / MK): gcvP (Q7NSJ5)
- Citrifermentans bemidjiense (strain ATCC BAA-1014 / DSM 16622 / JCM 12645 / Bem) (Geobacter bemidjiensis): gcvPA (B5EAW7)
- Citrobacter koseri (strain ATCC BAA-895 / CDC 4225-83 / SGSC4696): gcvP (A8APB1)
- Colwellia psychrerythraea (strain 34H / ATCC BAA-681) (Vibrio psychroerythus): gcvP1 (Q486J6), gcvP2 (Q47XG2)
- Coprothermobacter proteolyticus (strain ATCC 35245 / DSM 5265 / OCM 4 / BT): gcvPA (B5Y9D4)
- Coxiella burnetii (strain CbuG_Q212) (Coxiella burnetii (strain Q212)): gcvPA (B6J2H7), gcvPB (B6J2H6)
- Coxiella burnetii (strain CbuK_Q154) (Coxiella burnetii (strain Q154)): gcvPA (B6J4T7), gcvPB (B6J4T8)
- Coxiella burnetii (strain Dugway 5J108-111): gcvPA (A9KC19), gcvPB (A9KC20)
- Coxiella burnetii (strain RSA 331 / Henzerling II): gcvPA (A9NA77), gcvPB (A9NA76)
- Coxiella burnetii (strain RSA 493 / Nine Mile phase I): gcvPA (Q83B08), gcvPB (Q83B09)
- Cronobacter sakazakii (strain ATCC BAA-894) (Enterobacter sakazakii): gcvP (A7MR85)
- Cupriavidus metallidurans (strain ATCC 43123 / DSM 2839 / NBRC 102507 / CH34) (Ralstonia metallidurans): gcvP (Q1LHM2)
- Cupriavidus pinatubonensis (strain JMP 134 / LMG 1197) (Cupriavidus necator (strain JMP 134)): gcvP (Q46VZ5)
- Cutibacterium acnes (strain DSM 16379 / KPA171202) (Propionibacterium acnes): gcvP (Q6A9R8)
- Dechloromonas aromatica (strain RCB): gcvP (Q47D81)
- Deinococcus radiodurans (strain ATCC 13939 / DSM 20539 / JCM 16871 / CCUG 27074 / LMG 4051 / NBRC 15346 / NCIMB 9279 / VKM B-1422 / R1): gcvP (Q9RTF5)
- Desulfitobacterium hafniense (strain DSM 10664 / DCB-2): gcvPA (B8FT31)
- Desulfitobacterium hafniense (strain Y51): gcvPA (Q24TH5)
- Desulforamulus reducens (strain ATCC BAA-1160 / DSM 100696 / MI-1) (Desulfotomaculum reducens): gcvPA (A4J2F8), gcvPB (A4J2F9)
- Desulfotalea psychrophila (strain LSv54 / DSM 12343): gcvPA (Q6ARJ7)
- Desulfovibrio desulfuricans (strain ATCC 27774 / DSM 6949 / MB): gcvPA (B8IYW9)
- Dictyoglomus thermophilum (strain ATCC 35947 / DSM 3960 / H-6-12): gcvPA (B5YFB8)
- Dictyoglomus turgidum (strain DSM 6724 / Z-1310): gcvPA (B8E2E7)
- Dictyostelium discoideum (Social amoeba): gcvP (Q54KM7)
- Dinoroseobacter shibae (strain DSM 16493 / NCIMB 14021 / DFL 12): gcvP (A8LIH2)
- Edwardsiella ictaluri (strain 93-146): gcvP (C5BAT0)
- Endomicrobium trichonymphae: gcvPA (B1GYV7), gcvPB (B1GYV8)
- Enterobacter sp. (strain 638): gcvP (A4WE55)
- Erythrobacter litoralis (strain HTCC2594): gcvPA (Q2N886)
- Escherichia coli (strain 55989 / EAEC): gcvP (B7LF89)
- Escherichia coli (strain ATCC 8739 / DSM 1576 / NBRC 3972 / NCIMB 8545 / WDCM 00012 / Crooks): gcvP (B1IT99)
- Escherichia coli (strain K12 / DH10B): gcvP (B1XEJ0)
- Escherichia coli (strain K12 / MC4100 / BW2952): gcvP (C5A0H5)
- Escherichia coli (strain K12): gcvP (P33195)
- Escherichia coli (strain SE11): gcvP (B6I736)
- Escherichia coli (strain SMS-3-5 / SECEC): gcvP (B1LDA3)
- Escherichia coli (strain UTI89 / UPEC): gcvP (Q1R7C8)
- Escherichia coli O127:H6 (strain E2348/69 / EPEC): gcvP (B7UHV1)
- Escherichia coli O139:H28 (strain E24377A / ETEC): gcvP (A7ZR12)
- Escherichia coli O157:H7: gcvP (Q8XD33)
- Escherichia coli O157:H7 (strain EC4115 / EHEC): gcvP (B5YQ95)
- Escherichia coli O17:K52:H18 (strain UMN026 / ExPEC): gcvP (B7N7E6)
- Escherichia coli O1:K1 / APEC: gcvP (A1AF92)
- Escherichia coli O45:K1 (strain S88 / ExPEC): gcvP (B7MM89)
- Escherichia coli O6:H1 (strain CFT073 / ATCC 700928 / UPEC): gcvP (Q8FE67)
- Escherichia coli O6:K15:H31 (strain 536 / UPEC): gcvP (Q0TDU9)
- Escherichia coli O7:K1 (strain IAI39 / ExPEC): gcvP (B7NHW4)
- Escherichia coli O8 (strain IAI1): gcvP (B7LYG7)
- Escherichia coli O81 (strain ED1a): gcvP (B7MZ55)
- Escherichia coli O9:H4 (strain HS): gcvP (A8A444)
- Escherichia fergusonii (strain ATCC 35469 / DSM 13698 / CCUG 18766 / IAM 14443 / JCM 21226 / LMG 7866 / NBRC 102419 / NCTC 12128 / CDC 0568-73): gcvP (B7LPB7)
- Exiguobacterium artemiae (strain DSM 17290 / CCUG 55495 / CIP 109462 / JCM 13490 / 255-15) (Exiguobacterium sibiricum): gcvPA (B1YLN7), gcvPB (B1YLN8)
- Fervidobacterium nodosum (strain ATCC 35602 / DSM 5306 / Rt17-B1): gcvPB (A7HLP1)
- Flaveria anomala (Yellowtops): GDCSP (O49850)
- Flaveria pringlei: GDCSPA (P49361), GDCSPB (P49362)
- Flaveria trinervia (Clustered yellowtops) (Oedera trinervia): GDCSPA (O49852)
- Flavobacterium johnsoniae (strain ATCC 17061 / DSM 2064 / JCM 8514 / BCRC 14874 / CCUG 350202 / NBRC 14942 / NCIMB 11054 / UW101) (Cytophaga johnsonae): gcvP (A5FMT0)
- Francisella philomiragia subsp. philomiragia (strain ATCC 25017 / CCUG 19701 / FSC 153 / O#319-036): gcvPA (B0TZJ6), gcvPB (B0TZJ5)
- Francisella tularensis subsp. holarctica (strain FTNF002-00 / FTA): gcvPA (A7NAH8)
- Francisella tularensis subsp. holarctica (strain LVS): gcvPA (Q2A4V1)
- Francisella tularensis subsp. holarctica (strain OSU18): gcvPA (Q0BN71)
- Francisella tularensis subsp. mediasiatica (strain FSC147): gcvPA (B2SFM3), gcvPB (B2SFM4)
- Francisella tularensis subsp. novicida (strain ATCC 15482 / CCUG 33449 / U112): gcvPA (A0Q587), gcvPB (A0Q588)
- Francisella tularensis subsp. tularensis (strain FSC 198): gcvPA (Q14J40)
- Francisella tularensis subsp. tularensis (strain SCHU S4 / Schu 4): gcvPA (Q5NHN8)
- Francisella tularensis subsp. tularensis (strain WY96-3418): gcvPA (A4IZK6), gcvPB (A4IZK5)
- Gallus gallus (Chicken): GLDC (P15505)
- Geobacillus kaustophilus (strain HTA426): gcvPA (Q5KX77)
- Geobacillus sp. (strain WCH70): gcvPA (C5D4A1)
- Geobacillus thermodenitrificans (strain NG80-2): gcvPA (A4IQV4)
- Geobacter sp. (strain M21): gcvPA (C6DYX1)
- Geotalea daltonii (strain DSM 22248 / JCM 15807 / FRC-32) (Geobacter daltonii): gcvPA (B9M3X6)
- Geotalea uraniireducens (strain Rf4) (Geobacter uraniireducens): gcvPA (A5GCZ8)
- Gillisella ampelina (strain ATCC BAA-846 / DSM 112012 / S4) (Agrobacterium vitis): gcvP (B9JWI2)
- Gluconobacter oxydans (strain 621H) (Gluconobacter suboxydans): gcvP (Q5FRY0)
- Hahella chejuensis (strain KCTC 2396): gcvP (Q2SFI6)
- Halalkalibacterium halodurans (strain ATCC BAA-125 / DSM 18197 / FERM 7344 / JCM 9153 / C-125) (Bacillus halodurans): gcvPA (Q9K935), gcvPB (Q9K936)
- Halobacterium salinarum (strain ATCC 29341 / DSM 671 / R1): gcvPA (B0R5Y6)
- Halobacterium salinarum (strain ATCC 700922 / JCM 11081 / NRC-1) (Halobacterium halobium): gcvPA (Q9HPJ9), gcvPB (Q9HPK0)
- Halorhodospira halophila (strain DSM 244 / SL1) (Ectothiorhodospira halophila (strain DSM 244 / SL1)): gcvPA (A1WWA5)
- Halothermothrix orenii (strain H 168 / OCM 544 / DSM 9562): gcvPA (B8D1D5)
- Homo sapiens (Human): GLDC (P23378)
- Hyphomonas neptunium (strain ATCC 15444): gcvPA (Q0BYP2)
- Idiomarina loihiensis (strain ATCC BAA-735 / DSM 15497 / L2-TR): gcvP (Q5R192)
- Jannaschia sp. (strain CCS1): gcvP (Q28L73)
- Klebsiella pneumoniae subsp. pneumoniae (strain ATCC 700721 / MGH 78578): gcvP (A6TDR5)
- Klebsiella variicola (strain 342) (Klebsiella pneumoniae): gcvP (B5XUD5)
- Koribacter versatilis (strain Ellin345): gcvPA (Q1INU0)
- Kosmotoga olearia (strain ATCC BAA-1733 / DSM 21960 / TBF 19.5.1): gcvPB (C5CF44)
- Legionella pneumophila (strain Corby): gcvPA (A5I9T5), gcvPB (A5I9T3)
- Legionella pneumophila (strain Lens): gcvPA (Q5X0A6), gcvPB (Q5X0A8)
- Legionella pneumophila (strain Paris): gcvPA (Q5X8W3), gcvPB (Q5X8W5)
- Legionella pneumophila subsp. pneumophila (strain Philadelphia 1 / ATCC 33152 / DSM 7513): gcvPA (Q5ZZ95), gcvPB (Q5ZZ97)
- Leptospira borgpetersenii serovar Hardjo-bovis (strain JB197): gcvP (Q04PM7)
- Leptospira borgpetersenii serovar Hardjo-bovis (strain L550): gcvP (Q055P8)
- Leptospira interrogans serogroup Icterohaemorrhagiae serovar Lai (strain 56601): gcvP (Q8F937)
- Leptospira interrogans serogroup Icterohaemorrhagiae serovar copenhageni (strain Fiocruz L1-130): gcvP (Q72VI8)
- Listeria innocua serovar 6a (strain ATCC BAA-680 / CLIP 11262): gcvPA (Q92C05), gcvPB (Q92C04)
- Listeria monocytogenes serotype 4a (strain HCC23): gcvPA (B8DFX9), gcvPB (B8DFX8)
- Listeria monocytogenes serotype 4b (strain CLIP80459): gcvPA (C1L2Q5), gcvPB (C1L2Q6)
- Listeria monocytogenes serotype 4b (strain F2365): gcvPA (Q71ZX3), gcvPB (Q71ZX2)
- Listeria monocytogenes serovar 1/2a (strain ATCC BAA-679 / EGD-e): gcvPA (Q8Y7D4), gcvPB (Q8Y7D3)
- Listeria welshimeri serovar 6b (strain ATCC 35897 / DSM 20650 / CCUG 15529 / CIP 8149 / NCTC 11857 / SLCC 5334 / V8): gcvPA (A0AIF0), gcvPB (A0AIF1)
- Lysinibacillus sphaericus (strain C3-41): gcvPA (B1HSN6), gcvPB (B1HSN5)
- Macrococcoides caseolyticum (strain JCSC5402) (Macrococcus caseolyticus): gcvPA (B9E6R9)
- Magnetococcus marinus (strain ATCC BAA-1437 / JCM 17883 / MC-1): gcvPA (A0L7X6)
- Maricaulis maris (strain MCS10) (Caulobacter maris): gcvPA (Q0AMJ2)
- Maridesulfovibrio salexigens (strain ATCC 14822 / DSM 2638 / NCIMB 8403 / VKM B-1763) (Desulfovibrio salexigens): gcvPA (C6C0V0)
- Mesorhizobium japonicum (strain LMG 29417 / CECT 9101 / MAFF 303099) (Mesorhizobium loti (strain MAFF 303099)): gcvP (Q98LT6)
- Metallosphaera sedula (strain ATCC 51363 / DSM 5348 / JCM 9185 / NBRC 15509 / TH2): gcvPA (A4YHB7)
- Methylocella silvestris (strain DSM 15510 / CIP 108128 / LMG 27833 / NCIMB 13906 / BL2): gcvPA (B8EPH9)
- Methylococcus capsulatus (strain ATCC 33009 / NCIMB 11132 / Bath): gcvPA (Q60BW4), gcvPB (Q60BW5)
- Moorella thermoacetica (strain ATCC 39073 / JCM 9320): gcvPA (Q2RH48)
- Mus musculus (Mouse): Gldc (Q91W43)
- Mycobacterium avium (strain 104): gcvP (A0QGN2)
- Mycobacterium bovis (strain ATCC BAA-935 / AF2122/97): gcvP (Q7VET8)
- Mycobacterium bovis (strain BCG / Pasteur 1173P2): gcvP (A1KJP4)
- Mycobacterium bovis (strain BCG / Tokyo 172 / ATCC 35737 / TMC 1019): gcvP (C1APA9)
- Mycobacterium leprae (strain Br4923): gcvP (B8ZSN5)
- Mycobacterium leprae (strain TN): gcvP (O32915)
- Mycobacterium tuberculosis (strain ATCC 25177 / H37Ra): gcvP (A5U3J9)
- Mycobacterium tuberculosis (strain ATCC 25618 / H37Rv): gcvP (P9WN53)
- Mycobacterium tuberculosis (strain CDC 1551 / Oshkosh): gcvP (P9WN52)
- Mycolicibacterium gilvum (strain PYR-GCK) (Mycobacterium gilvum (strain PYR-GCK)): gcvP (A4TA90)
- Mycolicibacterium paratuberculosis (strain ATCC BAA-968 / K-10) (Mycobacterium paratuberculosis): gcvP (Q73ZQ6)
- Neisseria gonorrhoeae (strain ATCC 700825 / FA 1090): gcvP (Q5F761)
- Neisseria gonorrhoeae (strain NCCP11945): gcvP (B4RN40)
- Neisseria meningitidis serogroup A / serotype 4A (strain DSM 15465 / Z2491): gcvP (Q9JT86)
- Neisseria meningitidis serogroup C (strain 053442): gcvP (A9M1P7)
- Neisseria meningitidis serogroup C / serotype 2a (strain ATCC 700532 / DSM 15464 / FAM18): gcvP (A1KV85)
- Nitratidesulfovibrio vulgaris (strain ATCC 29579 / DSM 644 / CCUG 34227 / NCIMB 8303 / VKM B-1760 / Hildenborough) (Desulfovibrio vulgaris): gcvPA (Q72C59)
- Nitratidesulfovibrio vulgaris (strain DP4) (Desulfovibrio vulgaris): gcvPA (A1VE02)
- Nitratidesulfovibrio vulgaris (strain DSM 19637 / Miyazaki F) (Desulfovibrio vulgaris): gcvPA (B8DP96)
- Nitrobacter hamburgensis (strain DSM 10229 / NCIMB 13809 / X14): gcvP (Q1QMW0)
- Nitrobacter winogradskyi (strain ATCC 25391 / DSM 10237 / CIP 104748 / NCIMB 11846 / Nb-255): gcvP (Q3ST46)
- Nitrosococcus oceani (strain ATCC 19707 / BCRC 17464 / JCM 30415 / NCIMB 11848 / C-107): gcvPB (Q3J846)
- Nitrosomonas europaea (strain ATCC 19718 / CIP 103999 / KCTC 2705 / NBRC 14298): gcvPA (Q82WQ4), gcvPB (Q82WQ3)
- Nitrosomonas eutropha (strain DSM 101675 / C91 / Nm57): gcvPA (Q0AEP9), gcvPB (Q0AEQ0)
- Nitrosospira multiformis (strain ATCC 25196 / NCIMB 11849 / C 71): gcvPA (Q2YCK1), gcvPB (Q2YCK3)
- Nocardia farcinica (strain IFM 10152): gcvP (Q5YWV4)
- Nostoc punctiforme (strain ATCC 29133 / PCC 73102): gcvP (B2J427)
- Nostoc sp. (strain PCC 7120 / SAG 25.82 / UTEX 2576): gcvP (Q8YNF9)
- Novosphingobium aromaticivorans (strain ATCC 700278 / DSM 12444 / CCUG 56034 / CIP 105152 / NBRC 16084 / F199): gcvPA (Q2G781)
- Oceanobacillus iheyensis (strain DSM 14371 / CIP 107618 / JCM 11309 / KCTC 3954 / HTE831): gcvPA (Q8CXE0), gcvPB (Q8CXE1)
- Oleidesulfovibrio alaskensis (strain ATCC BAA-1058 / DSM 17464 / G20) (Desulfovibrio alaskensis): gcvPA (Q311A7)
- Paraburkholderia phytofirmans (strain DSM 17436 / LMG 22146 / PsJN) (Burkholderia phytofirmans): gcvP (B2T7I8)
- Paraburkholderia xenovorans (strain LB400): gcvP (Q13SR6)
- Paramagnetospirillum magneticum (strain ATCC 700264 / AMB-1) (Magnetospirillum magneticum): gcvPA (Q2W9A3)
- Parasynechococcus marenigrum (strain WH8102): gcvP (Q7U3Q5)
- Parvibaculum lavamentivorans (strain DS-1 / DSM 13023 / NCIMB 13966): gcvPA (A7HQY0)
- Pectobacterium atrosepticum (strain SCRI 1043 / ATCC BAA-672) (Erwinia carotovora subsp. atroseptica): gcvP (Q6D974)
- Pectobacterium carotovorum subsp. carotovorum (strain PC1): gcvP (C6D8X1)
- Pelagibacter ubique (strain HTCC1062): gcvP (Q4FMV1)
- Pelodictyon phaeoclathratiforme (strain DSM 5477 / BU-1): gcvPA (B4SE02), gcvPB (B4SB96)
- Phenylobacterium zucineum (strain HLK1): gcvPA (B4RF16)
- Photobacterium profundum (strain SS9): gcvP (Q6LHN5)
- Photorhabdus laumondii subsp. laumondii (strain DSM 15139 / CIP 105565 / TT01) (Photorhabdus luminescens subsp. laumondii): gcvP (Q7N199)
- Pisum sativum (Garden pea) (Lathyrus oleraceus): GDCSP (P26969)
- Prochlorococcus marinus (strain MIT 9303): gcvP (A2CDR0)
- Prochlorococcus marinus (strain MIT 9313): gcvP (Q7V411)
- Prochlorococcus marinus (strain NATL1A): gcvP (A2C5D4)
- Prochlorococcus marinus (strain NATL2A): gcvP (Q46IC1)
- Prochlorococcus marinus (strain SARG / CCMP1375 / SS120): gcvP (Q7V9K4)
- Prosthecochloris aestuarii (strain DSM 271 / SK 413): gcvPA (B4S5J4), gcvPB (B4S3N4)
- Proteus mirabilis (strain HI4320): gcvP (B4F0N7)
- Protochlamydia amoebophila (strain UWE25): gcvPA (Q6MEJ2)
- Pseudoalteromonas translucida (strain TAC 125): gcvP (Q3IFW1)
- Pseudomonas aeruginosa (strain ATCC 15692 / DSM 22644 / CIP 104116 / JCM 14847 / LMG 12228 / 1C / PRS 101 / PAO1): gcvP1 (Q9I137), gcvP2 (Q9HTX7)
- Pseudomonas fluorescens (strain ATCC BAA-477 / NRRL B-23932 / Pf-5): gcvP1 (Q4K7Q8), gcvP2 (Q4K416)
- Pseudomonas fluorescens (strain Pf0-1): gcvP1 (Q3K7X5), gcvP2 (Q3K4Z1)
- Pseudomonas fluorescens (strain SBW25): gcvP (C3JYR1)
- Pseudomonas putida (strain ATCC 47054 / DSM 6125 / CFBP 8728 / NCIMB 11950 / KT2440): gcvP1 (Q88P65), gcvP2 (Q88CI9)
- Pseudomonas savastanoi pv. phaseolicola (strain 1448A / Race 6) (Pseudomonas syringae pv. phaseolicola (strain 1448A / Race 6)): gcvP (Q48ME3)
- Pseudomonas syringae pv. syringae (strain B728a): gcvP (Q4ZXH2)
- Pseudomonas syringae pv. tomato (strain ATCC BAA-871 / DC3000): gcvP (Q887L5)
- Pseudothermotoga lettingae (strain ATCC BAA-301 / DSM 14385 / NBRC 107922 / TMO) (Thermotoga lettingae): gcvPB (A8F8M6)
- Psychrobacter arcticus (strain DSM 17307 / VKM B-2377 / 273-4): gcvP (Q4FTK9)
- Psychrobacter cryohalolentis (strain ATCC BAA-1226 / DSM 17306 / VKM B-2378 / K5): gcvP (Q1QCL7)
- Psychromonas ingrahamii (strain DSM 17664 / CCUG 51855 / 37): gcvP (A1SY74)
- Pyrococcus abyssi (strain GE5 / Orsay): gcvPA (Q9UXT0), gcvPB (Q9UXT1)
- Pyrococcus furiosus (strain ATCC 43587 / DSM 3638 / JCM 8422 / Vc1): gcvPA (Q8TZJ3), gcvPB (Q8TZJ2)
- Pyrococcus horikoshii (strain ATCC 700860 / DSM 12428 / JCM 9974 / NBRC 100139 / OT-3): gcvPA (O57708), gcvPB (O57709)
- Ralstonia nicotianae (strain ATCC BAA-1114 / GMI1000) (Ralstonia solanacearum): gcvP (Q8XU98)
- Ralstonia pickettii (strain 12J): gcvP (B2UG82)
- Rhizobium etli (strain ATCC 51251 / DSM 11541 / JCM 21823 / NBRC 15573 / CFN 42): gcvP (Q2K813)
- Rhizobium etli (strain CIAT 652): gcvP (B3PP20)
- Rhizobium johnstonii (strain DSM 114642 / LMG 32736 / 3841) (Rhizobium leguminosarum bv. viciae): gcvP (Q1MG62)
- Rhizobium leguminosarum bv. trifolii (strain WSM2304): gcvP (B5ZQP8)
- Rhizobium meliloti (strain 1021) (Ensifer meliloti) (Sinorhizobium meliloti): gcvP (Q92Q11)
- Rhizobium rhizogenes (strain K84 / ATCC BAA-868) (Agrobacterium radiobacter): gcvP (B9JFK7)
- Rhizorhabdus wittichii (strain DSM 6014 / CCUG 31198 / JCM 15750 / NBRC 105917 / EY 4224 / RW1) (Sphingomonas wittichii): gcvPA (A5V9T6)
- Rhodococcoides fascians (Rhodococcus fascians): gcvP (Q8G9M2)
- Rhodopirellula baltica (strain DSM 10527 / NCIMB 13988 / SH1): gcvPB (Q7UNH1)
- Rhodopseudomonas palustris (strain ATCC BAA-98 / CGA009): gcvP (Q6N344)
- Rhodopseudomonas palustris (strain BisA53): gcvP (Q07R90)
- Rhodospirillum centenum (strain ATCC 51521 / SW): gcvPA (B6IXI3)
- Rhodospirillum rubrum (strain ATCC 11170 / ATH 1.1.1 / DSM 467 / LMG 4362 / NCIMB 8255 / S1): gcvPA (Q2RPV1)
- Roseobacter denitrificans (strain ATCC 33942 / OCh 114) (Erythrobacter sp. (strain OCh 114)) (Roseobacter denitrificans): gcvP (Q16AX0)
- Saccharolobus islandicus (strain L.S.2.15 / Lassen #1) (Sulfolobus islandicus): gcvPA (C3MPT5), gcvPB (C3MPT6)
- Saccharolobus islandicus (strain M.14.25 / Kamchatka #1) (Sulfolobus islandicus): gcvPA (C3MUU8), gcvPB (C3MUU9)
- Saccharolobus islandicus (strain M.16.27) (Sulfolobus islandicus): gcvPA (C3N5G1), gcvPB (C3N5G2)
- Saccharolobus islandicus (strain M.16.4 / Kamchatka #3) (Sulfolobus islandicus): gcvPA (C4KH27), gcvPB (C4KH28)
- Saccharolobus islandicus (strain Y.G.57.14 / Yellowstone #1) (Sulfolobus islandicus): gcvPA (C3NE25), gcvPB (C3NE26)
- Saccharolobus islandicus (strain Y.N.15.51 / Yellowstone #2) (Sulfolobus islandicus): gcvPA (C3NHN8), gcvPB (C3NHN7)
- Saccharolobus solfataricus (strain ATCC 35092 / DSM 1617 / JCM 11322 / P2) (Sulfolobus solfataricus): gcvPA (Q97ZI8), gcvPB (Q97ZI9)
- Saccharomyces cerevisiae (strain ATCC 204508 / S288c) (Baker's yeast): GCV2 (P49095)
- Saccharophagus degradans (strain 2-40 / ATCC 43961 / DSM 17024): gcvP (Q21HU3)
- Salmonella agona (strain SL483): gcvP (B5F5H7)
- Salmonella arizonae (strain ATCC BAA-731 / CDC346-86 / RSK2980): gcvP (A9MRH2)
- Salmonella dublin (strain CT_02021853): gcvP (B5FUG6)
- Salmonella enteritidis PT4 (strain P125109): gcvP (B5QXI0)
- Salmonella gallinarum (strain 287/91 / NCTC 13346): gcvP (B5RE14)
- Salmonella heidelberg (strain SL476): gcvP (B4TGX3)
- Salmonella newport (strain SL254): gcvP (B4T548)
- Salmonella paratyphi B (strain ATCC BAA-1250 / SPB7): gcvP (A9N3N1)
- Salmonella paratyphi C (strain RKS4594): gcvP (C0PY26)
- Salmonella typhi: gcvP (Q8Z3X0)
- Salmonella typhimurium (strain LT2 / SGSC1412 / ATCC 700720): gcvP (Q8ZM76)
- Schizosaccharomyces pombe (strain 972 / ATCC 24843) (Fission yeast): gcv2 (Q09785)
- Serratia proteamaculans (strain 568): gcvP (A8GIR9)
- Shewanella amazonensis (strain ATCC BAA-1098 / SB2B): gcvP (A1S965)
- Shewanella baltica (strain OS155 / ATCC BAA-1091): gcvP (A3D085)
- Shewanella baltica (strain OS185): gcvP (A6WSL1)
- Shewanella baltica (strain OS195): gcvP (A9L330)
- Shewanella baltica (strain OS223): gcvP (B8EB45)
- Shewanella frigidimarina (strain NCIMB 400): gcvP (Q07YC9)
- Shewanella halifaxensis (strain HAW-EB4): gcvP (B0TSG5)
- Shewanella loihica (strain ATCC BAA-1088 / PV-4): gcvP (A3QHI0)
- Shewanella oneidensis (strain ATCC 700550 / JCM 31522 / CIP 106686 / LMG 19005 / NCIMB 14063 / MR-1): gcvP (Q8EIQ6)
- Shewanella pealeana (strain ATCC 700345 / ANG-SQ1): gcvP (A8H7S9)
- Shewanella putrefaciens (strain CN-32 / ATCC BAA-453): gcvP (A4YAD8)
- Shewanella sediminis (strain HAW-EB3): gcvP (A8FZK4)
- Shewanella sp. (strain ANA-3): gcvP (A0L103)
- Shewanella sp. (strain MR-4): gcvP (Q0HEX2)
- Shewanella sp. (strain MR-7): gcvP (Q0HZ28)
- Shewanella sp. (strain W3-18-1): gcvP (A1RFY8)
- Shewanella woodyi (strain ATCC 51908 / MS32): gcvP (B1KG87)
- Shigella boydii serotype 18 (strain CDC 3083-94 / BS512): gcvP (B2U0S0)
- Shigella boydii serotype 4 (strain Sb227): gcvP (Q31WG4)
- Shigella dysenteriae serotype 1 (strain Sd197): gcvP (Q32BW5)
- Shigella flexneri: gcvP (Q83QA2)
- Shigella flexneri serotype 5b (strain 8401): gcvP (Q0T0Z5)
- Shigella sonnei (strain Ss046): gcvP (Q3YXW7)
- Shouchella clausii (strain KSM-K16) (Alkalihalobacillus clausii): gcvPA (Q5WF31), gcvPB (Q5WF32)
- Sinorhizobium medicae (strain WSM419) (Ensifer medicae): gcvP (A6U8Q3)
- Sodalis glossinidius (strain morsitans): gcvP (Q2NRF0)
- Solanum tuberosum (Potato): GDCSP (O49954)
- Solibacter usitatus (strain Ellin6076): gcvPA (Q02BS4)
- Solidesulfovibrio magneticus (strain ATCC 700980 / DSM 13731 / RS-1) (Desulfovibrio magneticus): gcvPA (C4XJB9)
- Sorangium cellulosum (strain So ce56) (Polyangium cellulosum (strain So ce56)): gcvPA (A9FQM4)
- Sphingopyxis alaskensis (strain DSM 13593 / LMG 18877 / RB2256) (Sphingomonas alaskensis): gcvPA (Q1GRZ2)
- Staphylococcus aureus (strain COL): gcvPA (Q5HFM3), gcvPB (Q5HFM4)
- Staphylococcus aureus (strain JH1): gcvPA (A6U207), gcvPB (A6U206)
- Staphylococcus aureus (strain JH9): gcvPA (A5IT64), gcvPB (A5IT63)
- Staphylococcus aureus (strain MRSA252): gcvPA (Q6GGG3), gcvPB (Q6GGG4)
- Staphylococcus aureus (strain MSSA476): gcvPA (Q6G930), gcvPB (Q6G931)
- Staphylococcus aureus (strain MW2): gcvPA (Q8NWC9), gcvPB (Q8NWD0)
- Staphylococcus aureus (strain Mu3 / ATCC 700698): gcvPA (A7X2S0), gcvPB (A7X2R9)
- Staphylococcus aureus (strain Mu50 / ATCC 700699): gcvPA (P64217), gcvPB (P64219)
- Staphylococcus aureus (strain N315): gcvPA (P64218), gcvPB (P99168)
- Staphylococcus aureus (strain NCTC 8325 / PS 47): gcvPA (Q2FY34), gcvPB (Q2FY35)
- Staphylococcus aureus (strain Newman): gcvPB (A6QH79)
- Staphylococcus aureus (strain USA300 / TCH1516): gcvPB (A8Z474)
- Staphylococcus aureus (strain USA300): gcvPA (Q2FGI6), gcvPB (Q2FGI7)
- Staphylococcus aureus (strain bovine RF122 / ET3-1): gcvPB (Q2YSZ4)
- Staphylococcus carnosus (strain TM300): gcvPA (B9DNN6)
- Staphylococcus epidermidis (strain ATCC 12228 / FDA PCI 1200): gcvPA (Q8CMM0), gcvPB (Q8CMM1)
- Staphylococcus epidermidis (strain ATCC 35984 / DSM 28319 / BCRC 17069 / CCUG 31568 / BM 3577 / RP62A): gcvPA (Q5HP13), gcvPB (Q5HP14)
- Staphylococcus haemolyticus (strain JCSC1435): gcvPA (Q4L6N6), gcvPB (Q4L6N5)
- Staphylococcus saprophyticus subsp. saprophyticus (strain ATCC 15305 / DSM 20229 / NCIMB 8711 / NCTC 7292 / S-41): gcvPA (Q49XY0), gcvPB (Q49XX9)
- Staphylothermus marinus (strain ATCC 43588 / DSM 3639 / JCM 9404 / F1): gcvPA (A3DNJ9), gcvPB (A3DNK0)
- Stenotrophomonas maltophilia (strain K279a): gcvP (B2FQE7)
- Stenotrophomonas maltophilia (strain R551-3): gcvP (B4SS67)
- Streptomyces avermitilis (strain ATCC 31267 / DSM 46492 / JCM 5070 / NBRC 14893 / NCIMB 12804 / NRRL 8165 / MA-4680): gcvP (Q827D7)
- Streptomyces coelicolor (strain ATCC BAA-471 / A3(2) / M145): gcvP (Q9AK84)
- Streptomyces griseus subsp. griseus (strain JCM 4626 / CBS 651.72 / NBRC 13350 / KCC S-0626 / ISP 5235): gcvP (B1W4G3)
- Stutzerimonas stutzeri (strain A1501) (Pseudomonas stutzeri): gcvP (A4VRT4)
- Sulfolobus acidocaldarius (strain ATCC 33909 / DSM 639 / JCM 8929 / NBRC 15157 / NCIMB 11770): gcvPA (Q4J915)
- Sulfurisphaera tokodaii (strain DSM 16993 / JCM 10545 / NBRC 100140 / 7) (Sulfolobus tokodaii): gcvPA (Q972C1), gcvPB (Q972C0)
- Synechococcus sp. (strain CC9902): gcvP (Q3AUM0)
- Synechococcus sp. (strain RCC307): gcvP (A5GWN4)
- Synechocystis sp. (strain ATCC 27184 / PCC 6803 / Kazusa): gcvP (P74416)
- Syntrophomonas wolfei subsp. wolfei (strain DSM 2245B / Goettingen): gcvPA (Q0AVH8), gcvPB (Q0AVH9)
- Teredinibacter turnerae (strain ATCC 39867 / T7901): gcvP (C5BNY8)
- Thermococcus gammatolerans (strain DSM 15229 / JCM 11827 / EJ3): gcvPA (C5A7J1), gcvPB (C5A7J0)
- Thermococcus kodakarensis (strain ATCC BAA-918 / JCM 12380 / KOD1) (Pyrococcus kodakaraensis (strain KOD1)): gcvPA (Q5JGX5), gcvPB (Q5JGX6)
- Thermococcus onnurineus (strain NA1): gcvPA (B6YT11), gcvPB (B6YT12)
- Thermomicrobium roseum (strain ATCC 27502 / DSM 5159 / P-2): gcvPA (B9KZ42)
- Thermoplasma acidophilum (strain ATCC 25905 / DSM 1728 / JCM 9062 / NBRC 15155 / AMRC-C165): gcvPA (Q9HII1), gcvPB (Q9HII2)
- Thermoplasma volcanium (strain ATCC 51530 / DSM 4299 / JCM 9571 / NBRC 15438 / GSS1): gcvPA (Q97C05), gcvPB (Q97C04)
- Thermosipho africanus (strain TCF52B): gcvPB (B7IF24)
- Thermosipho melanesiensis (strain DSM 12029 / CIP 104789 / BI429): gcvPB (A6LP69)
- Thermosynechococcus vestitus (strain NIES-2133 / IAM M-273 / BP-1): gcvP (Q8DII3)
- Thermotoga maritima (strain ATCC 43589 / DSM 3109 / JCM 10099 / NBRC 100826 / MSB8): gcvPA (Q9WY56), gcvPB (Q9WY57)
- Thermotoga neapolitana (strain ATCC 49049 / DSM 4359 / NBRC 107923 / NS-E): gcvPB (B9K6R4)
- Thermotoga petrophila (strain ATCC BAA-488 / DSM 13995 / JCM 10881 / RKU-1): gcvPA (A5IKK8), gcvPB (A5IKK7)
- Thermotoga sp. (strain RQ2): gcvPA (B1L9T9), gcvPB (B1L9T8)
- Thermus thermophilus (strain ATCC 27634 / DSM 579 / HB8): gcvPB (Q5SKW7)
- Thermus thermophilus (strain ATCC BAA-163 / DSM 7039 / HB27): gcvPB (P62030)
- Thioalkalivibrio sulfidiphilus (strain HL-EbGR7): gcvPA (B8GN16), gcvPB (B8GN14)
- Thiobacillus denitrificans (strain ATCC 25259 / T1): gcvPA (Q3SMB8), gcvPB (Q3SMC1)
- Treponema denticola (strain ATCC 35405 / DSM 14222 / CIP 103919 / JCM 8153 / KCTC 15104): gcvPB (P62031)
- Trichormus variabilis (strain ATCC 29413 / PCC 7937) (Anabaena variabilis): gcvP (Q3M9G1)
- Tropheryma whipplei (strain TW08/27) (Whipple's bacillus): gcvP (Q83IA7)
- Tropheryma whipplei (strain Twist) (Whipple's bacillus): gcvP (Q83GV1)
- Variovorax paradoxus (strain S110): gcvP (C5CRW8)
- Vibrio campbellii (strain ATCC BAA-1116): gcvP (A7N5C4)
- Vibrio cholerae serotype O1 (strain ATCC 39541 / Classical Ogawa 395 / O395): gcvP (A5EYY8)
- Vibrio cholerae serotype O1 (strain M66-2): gcvP (C3LUU7)
- Vibrio parahaemolyticus serotype O3:K6 (strain RIMD 2210633): gcvP (Q87I05)
- Vibrio vulnificus (strain CMCP6): gcvP (Q8D7G7)
- Vibrio vulnificus (strain YJ016): gcvP (Q7MEH9)
- Xanthobacter versatilis: gcvPA (A7IHE9)
- Xanthomonas campestris pv. campestris (strain 8004): gcvP (Q4URZ4)
- Xanthomonas campestris pv. campestris (strain ATCC 33913 / DSM 3586 / NCPPB 528 / LMG 568 / P 25): gcvP (Q8PBK7)
- Xanthomonas citri pv. citri (strain 306): gcvP (Q8PN59)
- Xanthomonas euvesicatoria pv. vesicatoria (strain 85-10) (Xanthomonas campestris pv. vesicatoria): gcvP (Q3BW89)
- Xanthomonas oryzae pv. oryzae (strain MAFF 311018): gcvP (Q2P021)
- Xylella fastidiosa (strain 9a5c): gcvP (Q9PDJ4)
- Xylella fastidiosa (strain Temecula1 / ATCC 700964): gcvP (Q87DR1)
- Yersinia enterocolitica serotype O:8 / biotype 1B (strain NCTC 13174 / 8081): gcvP (A1JPN3)
- Yersinia pestis: gcvP (Q8ZHI8)
- Yersinia pestis (strain Pestoides F): gcvP (A4TIA7)
- Yersinia pestis bv. Antiqua (strain Angola): gcvP (A9R4K8)
- Yersinia pestis bv. Antiqua (strain Antiqua): gcvP (Q1CB42)
- Yersinia pestis bv. Antiqua (strain Nepal516): gcvP (Q1CEZ9)
- Yersinia pseudotuberculosis serotype I (strain IP32953): gcvP (Q666R7)
- Yersinia pseudotuberculosis serotype IB (strain PB1/+): gcvP (B2K0Q3)
- Yersinia pseudotuberculosis serotype O:1b (strain IP 31758): gcvP (A7FF21)
- Yersinia pseudotuberculosis serotype O:3 (strain YPIII): gcvP (B1JNS8)
